MNXR193207: reaction in the MetaNetX namespace

Reaction: 2 H(+) + 2-phenylacetaldehyde + 2 a reduced c-type cytochrome = 2 an oxidized c-type cytochrome + 2-phenylethanol
Mass and charge balanced.
Compounds:
- H(+) (MNXM1; mnx:PROTON), H, charge 1, SMILES [H+]
- 2-phenylacetaldehyde (MNXM473; chebi:16424), C8H8O, charge 0, SMILES O=CCC1=CC=CC=C1
- a reduced c-type cytochrome (MNXM731959; metacycM:Cytochromes-C-Reduced), C34H32FeN4O4S2*2, charge -2, SMILES [*]SC(C)C1=C(C)C2=CC3=C(C(C)S[*])C(C)=C4C=C5C(C)=C(CCC(=O)[O-])C6=[N+]5[Fe-2]5(N7C(=CC1=[N+]25)C(C)=C(CCC(=O)[O-])C7=C6)N43
- an oxidized c-type cytochrome (MNXM230; metacycM:Cytochromes-C-Oxidized), C34H32FeN4O4S2*2, charge -1, SMILES [*]SC(C)C1=C(C)C2=CC3=C(C(C)S[*])C(C)=C4C=C5C(C)=C(CCC(=O)[O-])C6=[N+]5[Fe-]5(N7C(=CC1=[N+]25)C(C)=C(CCC(=O)[O-])C7=C6)N43
- 2-phenylethanol (MNXM2476; chebi:49000), C8H10O, charge 0, SMILES OCCC1=CC=CC=C1
EC numbers: 1.1.2

The same reaction in each source database:
- MetaCyc RXN-21540: 2-phenylethanol + 2 an oxidized c-type cytochrome => phenylacetaldehyde + 2 a reduced c-type cytochrome + 2 H+
